Reaction: NADP+ + D-Xylose <-> H+ + NADPH + D-Xylonolactone (SABIO-RK)
Pathways: Metabolic pathways; Pentose and Glucuronate interconversions
KEGG Reaction: R01430
MetaNetX Reaction: MNXR132631

Arthrobacter nicotinovorans: D-xylose 1-dehydrogenase (NADP+) (EC 1.1.1.179), xdh (Q8GAK6). Source: Evidence of a plasmid-encoded oxidative xylose-catabolic pathway in Arthrobacter nicotinovorans pAO1 (PMID 23063486).
  - NADP+ + D-Xylose => H+ + NADPH + D-Xylonolactone; recombinant; pH 7.8, 28 °C; concentration(unknown compound) 0.005 mg/ml, Km(D-Xylose) 0.0152 ± 0.00023 M, concentration(D-Xylose) 2e-06 to 0.05 M, concentration(NADP+) 0.001 M, kcat 14.9 ± 0.5 s^-1, kcat/Km(NADP+) 980 M^-1 s^-1
  - D-Xylose + NADP+ => NADPH + D-Xylonolactone + H+; recombinant; pH 7.8, 28 °C; concentration(D-Xylose) 0.02 M, Km(NADP+) 0.00032 ± 3e-05 M, concentration(NADP+) 1e-07 to 0.1 M, kcat/Km(NADP+) 3.2e+04 M^-1 s^-1, kcat 10.5 ± 0.5 s^-1, concentration(unknown compound) 0.005 mg/ml
Azospirillum brasilense: L-arabinose 1-dehydrogenase [NAD(P)+] (EC 1.1.1.376), araA (Q53TZ2). Source: Cloning, expression, and characterization of bacterial L-arabinose 1-dehydrogenase involved in an alternative pathway of L-arabinose metabolism (PMID 16326697).
  - NADP+ + D-Xylose => H+ + NADPH + D-Xylonolactone; rate law Michaelis-Menten; pH 9, 30 °C; Km(D-Xylose) 0.072 ± 0.0076 M, Vmax 0.0002467 ± 5e-06 katal g^-1, concentration(NADP+) 0.001 M, kcat/Km(D-Xylose) 166.7 ± 5 M^-1 s^-1, concentration(D-Xylose) 0.1 to 1 M, kcat 12 ± 0.85 s^-1
Canis familiaris: D-xylose 1-dehydrogenase (NADP+) (EC 1.1.1.179), DHDH (Q9TV68). Source: Identity of dimeric dihydrodiol dehydrogenase as NADP(+)-dependent D-xylose dehydrogenase in pig liver (PMID 11306093).
  - D-Xylose + NADP+ => H+ + D-Xylonolactone + NADPH; tissue liver; rate law Sequential ordered Bi Bi; pH 7.5, 25 °C; concentration(NADP+) 0.00025 M, Vmax 7.333e-05 mol s^-1 g^-1, Km(D-Xylose) 0.0016 M
Halobacterium volcanii: D-xylose 1-dehydrogenase (NADP+) (EC 1.1.1.179).
  - NADP+ + D-Xylose => NADPH + D-Xylonolactone + H+; rate law Michaelis-Menten; recombinant; pH 8.3, 42 °C; concentration(NADP+) 0.001 M, specific enz. activity 0.0004017 ± 1e-05 katal g^-1, Km(D-Xylose) 0.0047 ± 0.0002 M, concentration(D-Xylose) 0 to 0.025 M
  - NADP+ + D-Xylose => D-Xylonolactone + NADPH + H+; rate law Michaelis-Menten; recombinant; pH 8.3, 42 °C; concentration(NADP+) 0 to 0.001 M, specific enz. activity 0.0004017 ± 1e-05 katal g^-1, concentration(D-Xylose) 0.02 M, Km(NADP+) 3.1e-05 ± 1.6e-06 M
  - D-Xylose + NADP+ => H+ + D-Xylonolactone + NADPH; rate law Michaelis-Menten; recombinant; pH 8.3, 42 °C; concentration(D-Xylose) 0 to 0.025 M, concentration(NADP+) 0.001 M, specific enz. activity 0.0001667 ± 1.667e-05 katal g^-1, Km(D-Xylose) 0.089 ± 0.001 M
  - NADP+ + D-Xylose => H+ + NADPH + D-Xylonolactone; rate law Michaelis-Menten; recombinant; pH 8.3, 42 °C; concentration(D-Xylose) 0.02 M, specific enz. activity 0.0001667 ± 1.667e-05 katal g^-1, Km(NADP+) 0.00075 ± 6e-05 M, concentration(NADP+) 0 to 0.001 M
Macaca fuscata: D-xylose 1-dehydrogenase (NADP+) (EC 1.1.1.179), DHDH (Q7JK39). Source: Roles of His-79 and Tyr-180 of D-xylose/dihydrodiol dehydrogenase in catalytic function (PMID 11097839).
  - D-Xylose + NADP+ => D-Xylonolactone + NADPH + H+; tissue kidney; rate law Michaelis-Menten; recombinant; pH 7.5, 25 °C; Vmax 9.167e-05 mol s^-1 g^-1, concentration(NADP+) 0 to 0.00025 M, Vmax/Km(NADP+) 166.7 l g^-1 s^-1, concentration(D-Xylose) 0.05 M, Km(NADP+) 5.5e-07 M
  - D-Xylose + NADP+ => NADPH + H+ + D-Xylonolactone; tissue kidney; rate law Michaelis-Menten; recombinant; pH 7.5, 25 °C; concentration(NADP+) 0 to 0.00025 M, Km(NADP+) 2.1e-06 M, concentration(D-Xylose) 0.05 M, Vmax 0.0001467 mol s^-1 g^-1, Vmax/Km(NADP+) 63.33 l g^-1 s^-1
  - NADP+ + D-Xylose => D-Xylonolactone + H+ + NADPH; tissue kidney; rate law Michaelis-Menten; recombinant; pH 7.5, 25 °C; concentration(NADP+) 0.00025 M, Km(D-Xylose) 0.0044 M, concentration(D-Xylose) 0 to 0.05 M, Vmax/Km(D-Xylose) 0.02167 l g^-1 s^-1, Vmax 9.167e-05 mol s^-1 g^-1
  - D-Xylose + NADP+ => NADPH + D-Xylonolactone + H+; tissue kidney; rate law Michaelis-Menten; recombinant; pH 7.5, 25 °C; concentration(D-Xylose) 0 to 0.05 M, Km(D-Xylose) 0.0063 M, Vmax 0.0001467 mol s^-1 g^-1, concentration(NADP+) 0.00025 M, Vmax/Km(D-Xylose) 0.02167 l g^-1 s^-1
  - D-Xylose + NADP+ => NADPH + H+ + D-Xylonolactone; tissue kidney
  - NADP+ + D-Xylose => H+ + D-Xylonolactone + NADPH; tissue kidney
  - D-Xylose + NADP+ => H+ + NADPH + D-Xylonolactone; tissue kidney
  - NADP+ + D-Xylose => H+ + NADPH + D-Xylonolactone; tissue kidney
  - NADP+ + D-Xylose => D-Xylonolactone + NADPH + H+; tissue kidney
  - NADP+ + D-Xylose => NADPH + H+ + D-Xylonolactone; tissue kidney
Macaca fuscata: D-xylose 1-dehydrogenase (NADP+) (EC 1.1.1.179), DHDH (Q7JK39). Source: Identity of dimeric dihydrodiol dehydrogenase as NADP(+)-dependent D-xylose dehydrogenase in pig liver (PMID 11306093).
  - NADP+ + D-Xylose => NADPH + H+ + D-Xylonolactone; tissue kidney; rate law Sequential ordered Bi Bi; pH 7.5, 25 °C; concentration(NADP+) 0.00025 M, Vmax 0.00015 mol s^-1 g^-1, Km(D-Xylose) 0.0064 M
Oncorhynchus mykiss: glucose 1-dehydrogenase (EC 1.1.1.47). Source: Glucose (hexose 6-phosphate) dehydrogenase in liver of rainbow trout (PMID 4397856).
  - D-Xylose + NADP+ => H+ + NADPH + D-Xylonolactone; tissue liver; pH 10, 25 °C; concentration(NADP+) 0.001 M, specific enz. activity 1.25e-07 katal l^-1, Km(D-Xylose) 0.1 M
  - D-Xylose + NADP+ => H+ + D-Xylonolactone + NADPH; tissue liver; pH 7.5, 25 °C; specific enz. activity 1.25e-07 katal l^-1, concentration(NADP+) 0.001 M, Km(D-Xylose) 0.2 M
Oryctolagus cuniculus: D-xylose 1-dehydrogenase (NADP+) (EC 1.1.1.179), DHDH (Q9TV70). Source: Identity of dimeric dihydrodiol dehydrogenase as NADP(+)-dependent D-xylose dehydrogenase in pig liver (PMID 11306093).
  - NADP+ + D-Xylose => D-Xylonolactone + H+ + NADPH; tissue lens; rate law Sequential ordered Bi Bi; pH 7.5, 25 °C; Km(D-Xylose) 0.0044 M, concentration(NADP+) 0.00025 M, Vmax 6e-05 mol s^-1 g^-1
Sulfolobus solfataricus: glucose 1-dehydrogenase (EC 1.1.1.47).
  - D-Xylose + NADP+ => H+ + D-Xylonolactone + NADPH; recombinant; pH 7.5, 70 °C; Km(D-Xylose) 0.00018 ± 1e-05 M, Vmax 0.001083 ± 5e-05 katal g^-1, concentration(NADP+) 0.001 M, kcat/Km(D-Xylose) 2.46e+05 M^-1 s^-1, concentration(D-Xylose) 0 to 0.2 M, kcat 44 s^-1
Sulfolobus solfataricus: glucose 1-dehydrogenase (EC 1.1.1.47), gdh (O93715). Source: The structural basis of substrate promiscuity in glucose dehydrogenase from the hyperthermophilic archaeon Sulfolobus solfataricus (PMID 16556607).
  - D-Xylose + NADP+ => NADPH + H+ + D-Xylonolactone
  values for wildtype, pH 7.5, 70.0 °C: Km(D-Xylose) 0.00018 M, kcat(D-Xylose) 44 s^-1, kcat/Km(D-Xylose) 2.46e+05 M^-1 s^-1
  values for mutant T41A, pH 7.5, 70.0 °C: Km(D-Xylose) 0.0204 M, kcat(D-Xylose) 22 s^-1, kcat/Km(D-Xylose) 1100 M^-1 s^-1
  values for mutant T41V, pH 7.5, 70.0 °C: Km(D-Xylose) 0.0658 M, kcat(D-Xylose) 7 s^-1, kcat/Km(D-Xylose) 110 M^-1 s^-1
Sulfolobus solfataricus: glucose 1-dehydrogenase (EC 1.1.1.47), gdh (O93715). Source: Glucose dehydrogenase from the thermoacidophilic archaebacterium Sulfolobus solfataricus (PMID 3827812).
  - NADP+ + D-Xylose => NADPH + D-Xylonolactone + H+; rate law Michaelis-Menten; pH 8, 70 °C; Vmax 0.00154 mol s^-1 g^-1, Km(D-Xylose) 0.0022 M, concentration(NADP+) 0.0004 M, concentration(D-Xylose) 0 to 0.025 M
  - D-Xylose + NADP+ => NADPH + D-Xylonolactone + H+; rate law Michaelis-Menten; pH 8, 70 °C; concentration(D-Xylose) 0.025 M, Vmax 0.00154 mol s^-1 g^-1, Km(NADP+) 3e-05 M, concentration(NADP+) 0 to 0.0004 M
Sus scrofa: D-xylose 1-dehydrogenase (NADP+) (EC 1.1.1.179), DHDH (Q9TV69). Source: Identity of dimeric dihydrodiol dehydrogenase as NADP(+)-dependent D-xylose dehydrogenase in pig liver (PMID 11306093).
  - D-Xylose + NADP+ => NADPH + H+ + D-Xylonolactone; tissue liver; rate law Sequential ordered Bi Bi; pH 7.5, 25 °C; concentration(NADP+) 0.00025 M, Vmax 5.5e-05 mol s^-1 g^-1, Km(D-Xylose) 0.0008 M
  - D-Xylose + NADP+ => D-Xylonolactone + H+ + NADPH; tissue liver; rate law Sequential ordered Bi Bi; pH 7.5, 30 °C; Km(NADP+) 3.5e-06 ± 4e-07 M, Vmax 0.0001367 ± 5e-06 mol s^-1 g^-1, Km(D-Xylose) 0.0021 ± 0.0002 M, concentration(D-Xylose) 0.002 to 0.02 M, Kd(NADP+) 1.1e-06 ± 2e-07 M, concentration(NADP+) 2e-06 to 2e-05 M
  - NADP+ + D-Xylose => NADPH + D-Xylonolactone + H+; tissue liver; rate law Sequential ordered Bi Bi; pH 7.5, 25 °C; concentration(D-Xylose) 0.002 to 0.02 M, Kd(NADP+) 1.6e-06 ± 2e-07 M, Km(NADP+) 1.3e-05 ± 5e-06 M, concentration(NADP+) 2e-06 to 2e-05 M, Vmax 5.833e-05 ± 3.333e-06 mol s^-1 g^-1, Km(D-Xylose) 0.0007 ± 0.0001 M
  - D-Xylose + NADP+ => H+ + NADPH + D-Xylonolactone; tissue liver; rate law Sequential ordered Bi Bi; pH 7.5, 25 °C; Km(D-Xylose) 0.00046 M, Km(NADP+) 3.9e-07 M, concentration(NADP+) 2e-06 to 2e-05 M, concentration(D-Xylose) 0.002 to 0.02 M, Vmax 3e-05 mol s^-1 g^-1, Vmax/Km(D-Xylose) 0.065 l g^-1 s^-1
  - NADP+ + D-Xylose => H+ + D-Xylonolactone + NADPH; tissue liver; activated by Magnesium chloride; rate law Sequential ordered Bi Bi; pH 7.5, 25 °C; Vmax/Km(D-Xylose) 0.06333 l g^-1 s^-1, concentration(NADP+) 2e-06 to 2e-05 M, Km(NADP+) 1.1e-06 M, Km(D-Xylose) 0.0013 M, Vmax 8.333e-05 mol s^-1 g^-1, concentration(Magnesium chloride) 0.02 M, concentration(D-Xylose) 0.002 to 0.02 M
  - NADP+ + D-Xylose => NADPH + H+ + D-Xylonolactone; tissue liver; activated by KCl; rate law Sequential ordered Bi Bi; pH 7.5, 25 °C; Vmax 7.333e-05 mol s^-1 g^-1, Vmax/Km(D-Xylose) 0.06167 l g^-1 s^-1, concentration(KCl) 0.1 M, Km(NADP+) 9.5e-07 M, concentration(D-Xylose) 0.002 to 0.02 M, Km(D-Xylose) 0.0012 M, concentration(NADP+) 2e-06 to 2e-05 M
  - NADP+ + D-Xylose => NADPH + D-Xylonolactone + H+; tissue liver; rate law Sequential ordered Bi Bi; pH 7.5, 25 °C; Km(NADP+) 8.2e-07 M, Km(D-Xylose) 0.0009 M, Vmax/Km(D-Xylose) 0.06833 l g^-1 s^-1, concentration(NADP+) 2e-06 to 2e-05 M, Vmax 6.167e-05 mol s^-1 g^-1, concentration(D-Xylose) 0.002 to 0.02 M
  - NADP+ + D-Xylose => H+ + NADPH + D-Xylonolactone; tissue liver; rate law Sequential ordered Bi Bi; pH 7.5, 25 °C; concentration(NADP+) 2e-06 to 2e-05 M, Km(NADP+) 5.9e-07 M, Vmax 3.167e-05 mol s^-1 g^-1, Km(D-Xylose) 0.00028 M, concentration(D-Xylose) 0.002 to 0.02 M, Vmax/Km(D-Xylose) 0.1133 l g^-1 s^-1
  - D-Xylose + NADP+ => D-Xylonolactone + H+ + NADPH; tissue liver; activated by Magnesium chloride; rate law Sequential ordered Bi Bi; pH 7.5, 25 °C; Vmax/Km(D-Xylose) 0.03 l g^-1 s^-1, Km(NADP+) 1.1e-06 M, Vmax 6.833e-05 mol s^-1 g^-1, Km(D-Xylose) 0.0023 M, concentration(Magnesium chloride) 0.02 M, concentration(D-Xylose) 0.002 to 0.02 M, concentration(NADP+) 2e-06 to 2e-05 M
  - NADP+ + D-Xylose => H+ + NADPH + D-Xylonolactone; tissue liver; activated by KCl; rate law Sequential ordered Bi Bi; pH 7.5, 25 °C; concentration(KCl) 0.1 M, Vmax 7.5e-05 mol s^-1 g^-1, concentration(D-Xylose) 0.002 to 0.02 M, concentration(NADP+) 2e-06 to 2e-05 M, Km(D-Xylose) 0.0019 M, Vmax/Km(D-Xylose) 0.04 l g^-1 s^-1, Km(NADP+) 1.2e-06 M
  - D-Xylose + NADP+ => NADPH + H+ + D-Xylonolactone; tissue liver; rate law Sequential ordered Bi Bi; pH 7.5, 25 °C; Vmax 5.5e-05 mol s^-1 g^-1, Km(D-Xylose) 0.00068 M, concentration(NADP+) 2e-06 to 2e-05 M, concentration(D-Xylose) 0.002 to 0.02 M, Km(NADP+) 1.9e-06 M, Vmax/Km(D-Xylose) 0.08 l g^-1 s^-1
Sus scrofa: D-xylose 1-dehydrogenase (NADP+) (EC 1.1.1.179), DHDH (Q9TV69). Source: NADP(+)-dependent D-xylose dehydrogenase from pig liver. Purification and properties (PMID 2327952).
  - D-Xylose + NADP+ => NADPH + H+ + D-Xylonolactone; tissue liver; rate law Ping Pong Bi Bi; pH 7.5, 30 °C; Km(D-Xylose) 0.0088 M, concentration(D-Xylose) 0.0015 to 0.03 M, Km(NADP+) 9.3e-05 M, concentration(NADP+) 4e-05 to 0.0001 M
  - D-Xylose + NADP+ => H+ + D-Xylonolactone + NADPH; tissue liver; pH 7.5, 30 °C; Km(D-Xylose) 0.0065 M, kcat/Km(D-Xylose) 8923 M^-1 s^-1, Vmax 0.0001267 mol s^-1 g^-1, concentration(NADP+) 0.0005 M, kcat 58 s^-1, concentration(D-Xylose) 0.1 M
  - D-Xylose + NADP+ => H+ + D-Xylonolactone + NADPH; tissue liver; rate law Substrate inhibition; pH 7.5, 30 °C; concentration(D-Xylose) 0.05 M, concentration(NADP+) 0.0001 to 0.002 M, Ki(D-Xylose) 0.0486 M
  - D-Xylose + NADP+ => H+ + NADPH + D-Xylonolactone; tissue liver; rate law Substrate inhibition; pH 7.5, 30 °C; Ki(D-Xylose) 0.0021 M, concentration(NADP+) 0.0001 to 0.002 M, concentration(D-Xylose) 0.0015 M
  - NADP+ + D-Xylose => NADPH + D-Xylonolactone + H+; tissue liver; inhibited by D-Lyxose; rate law Competitive inhibition; pH 7.5, 30 °C; Ki(D-Lyxose) 0.00153 ± 0.00029 M, concentration(NADP+) 0.0002 M
  - NADP+ + D-Xylose => D-Xylonolactone + H+ + NADPH; tissue liver; inhibited by D-Lyxose; rate law Uncompetitive inhibition; pH 7.5, 30 °C; Ki(D-Lyxose) 0.00153 ± 0.00029 M, concentration(D-Xylose) 0.003 to 0.03 M, concentration(NADP+) 5e-05 to 0.002 M
  - D-Xylose + NADP+ => NADPH + D-Xylonolactone + H+; tissue liver; inhibited by NAD+; rate law Substrate inhibition; pH 7.5, 30 °C; concentration(D-Xylose) 0.03 M, Ki(NADP+) 0.0011 ± 0.00053 M, concentration(NAD+) 0.005 M, concentration(NADP+) 5e-05 to 0.002 M, Vmax 0.0055 ± 0.0002167 mol s^-1 g^-1
  - NADP+ + D-Xylose => H+ + NADPH + D-Xylonolactone; tissue liver; inhibited by NAD+; rate law Substrate inhibition; pH 7.5, 30 °C; concentration(NADP+) 5e-05 to 0.002 M, Vmax 0.004667 ± 0.001 mol s^-1 g^-1, Ki(NADP+) 0.0011 ± 0.00053 M, concentration(NAD+) 0.005 M, concentration(D-Xylose) 0.03 M
  - D-Xylose + NADP+ => D-Xylonolactone + H+ + NADPH; tissue liver; rate law Substrate inhibition; pH 7.5, 30 °C; concentration(D-Xylose) 0.05 M, Vmax 0.006333 ± 2.833e-05 mol s^-1 g^-1, concentration(NADP+) 5e-05 to 0.002 M, Ki(NADP+) 0.0486 ± 0.00758 M
  - D-Xylose + NADP+ => D-Xylonolactone + NADPH + H+; tissue liver; inhibited by NAD+; rate law Substrate inhibition; pH 7.5, 30 °C; concentration(D-Xylose) 0.05 M, concentration(NADP+) 5e-05 to 0.002 M, Ki(NADP+) 0.0051 ± 0.00103 M, concentration(NAD+) 0.005 M, Vmax 0.0055 ± 0.0001833 mol s^-1 g^-1
Sus scrofa: glucose 1-dehydrogenase (EC 1.1.1.47). Source: A kinetic study of pig liver glucose dehydrogenase (PMID 8012).
  - D-Xylose + NADP+ => H+ + D-Xylonolactone + NADPH; tissue liver; rate law Ordered Bi Bi; pH 10, 30 °C; Km(D-Xylose) 0.019 ± 0.002 M, concentration(NADP+) 1e-05 to 8e-05 M, Kd(NADP+) 2.1e-05 ± 4e-06 M, concentration(D-Xylose) 0.00833 to 0.1 M, Km(NADP+) 1.4e-05 ± 2e-06 M, Vmax 5.833e-11 ± 1.667e-12 M s^-1, concentration(unknown compound) 8.1e-08 M